Folate biosynthesis

Organism: Saccharomyces cerevisiae S288C
Source: YMDB

Reactions of these enzymes among the pathway's metabolites:
1. 7,8-dihydroneopterin 3'-triphosphate + water => phosphate + 7,8-Dihydroneopterin + hydron; enzyme: Repressible alkaline phosphatase (PHO8)
2. 7,8-Dihydroneopterin => Glycolaldehyde + 2-amino-6-(hydroxymethyl)-7,8-dihydropteridin-4-ol; enzyme: Folic acid synthesis protein FOL1 (FOL1)
3. 2-amino-6-(hydroxymethyl)-7,8-dihydropteridin-4-ol + Adenosine triphosphate => Adenosine monophosphate + (2-Amino-4-hydroxy-7,8-dihydropteridin-6-yl)methyl trihydrogen diphosphate + hydron; enzyme: Folic acid synthesis protein FOL1 (FOL1)
4. (2-Amino-4-hydroxy-7,8-dihydropteridin-6-yl)methyl trihydrogen diphosphate + 4-Aminobenzoic acid => Pyrophosphate + 7,8-Dihydropteroic acid; enzyme: Folic acid synthesis protein FOL1 (FOL1)
5. 2-amino-6-(hydroxymethyl)-7,8-dihydropteridin-4-ol + 4-Aminobenzoic acid => water + 7,8-Dihydropteroic acid; enzyme: Folic acid synthesis protein FOL1 (FOL1)

Proteins:
Aminodeoxychorismate synthase (ABZ1, YNR033W, P37254); Dihydrofolate reductase (DFR1, YOR236W, P07807); Folylpolyglutamate synthase 1 (FOL3, YMR113W, Q12676); Repressible alkaline phosphatase (PHO8, YDR481C, P11491); Probable folylpolyglutamate synthase (RMA1, YKL132C, P36001); GTP cyclohydrolase 1 (FOL2, YGR267C, P51601); Folylpolyglutamate synthase (MET7, YOR241W, Q08645); Folic acid synthesis protein FOL1 (FOL1, YNL256W, P53848); Aminodeoxychorismate lyase (ABZ2, YMR289W, Q03266)

Metabolites:
Dihydrofolic acid; Tetrahydrofolic acid; Chorismate; 2-amino-6-(hydroxymethyl)-7,8-dihydropteridin-4-ol; 7,8-Dihydropteroic acid; 4-amino-4-deoxychorismic acid; Glycolaldehyde; (2-Amino-4-hydroxy-7,8-dihydropteridin-6-yl)methyl trihydrogen diphosphate; 5,6,7,8-Tetrahydrofolic acid; 4-Aminobenzoic acid; GTP; 7,8-dihydroneopterin 3'-triphosphate; 7,8-Dihydroneopterin; 7,8-dihydropteroate; 7,8-dihydroneopterin 3'-phosphate; 5,6,7,8-tetrahydrofolyl-L-glutamic acid; 4-amino-4-deoxychorismate(2-); 4-Aminobenzoate